enviPath rule bt0162-4180: disubstituted Sulfide > disubstituted Sulfoxide

SMIRKS Representation
[#6:2][#16;D2;!$([#16+]([C])[C]):1][#6,#7:3]>>[#6:2][S:1]([#6,#7:3])=O
Reactant SMARTS
[#6:2][#16;D2;!$([#16+]([C])[C]):1][#6,#7:3]
Reactant Filter SMARTS
[$(*[S]=O),$(c1ccc2scnc2c1)]
Product SMARTS
[#6:2][S:1]([#6,#7:3])=O
Product Filter SMARTS
Included in Composite Rules
bt0162
Scenarios
Reactions
Eawag BBD reaction r0037 Eawag BBD reaction r1017, Eawag BBD reaction r1016 Eawag BBD reaction r1287 Eawag BBD reaction r1600 Eawag BBD reaction r1658
Pathways
2-Mercaptobenzothiazole Benzothiophene Desulfurization Benzyl Sulfide Dibenzothiophene Desulfurization Phorate
